Possible Homo sapiens genes, matched automatically to the figure's text: EGFR, GRB2, TSC2, TF, MT-CO2

Caption: EGFR biology. Ligand binding to domains I and III of the EGFR expose the dimerization loop in domain II and induce receptor homo- or hetero-dimerization. This process activates the intrinsic tyrosine kinase activity of the EGFR and leads to the phosphorylation of specific tyrosines on the cytoplasmic tails of the receptor pair. These phospho-tyrosines serve to recruit specific effector molecules containing SH2 or PTB domains. These effector molecules recruit and induce various signaling pathways including the PI3K/AKT (A), RAS/MAPK (A), PLCγ/PKC (B) and STAT (B) pathways. In addition, a less appreciated pathway, the nuclear EGFR signaling pathway (C), is initiated upon ligand binding and induces EGFR translocation to the nucleus where it behaves as a co-transcriptional activator regulating key genes such as Cox2, iNOS, B-myb, Aurora kinase A and Cyclin D1.
Paper: Molecular mechanisms of resistance to the EGFR monoclonal antibody cetuximab. Toni M Brand, et al. Cancer Biol Ther. 2011 May 1;11(9):777-792. PMC3100630, F1
Pathway figure: EGFR biology
